MNXR180198: RXN4FS-1

Reaction: CMP + H(+) + phosphatidyl-N-methylethanolamine = CDP-N-methylethanolamine + 1,2-Diacyl-sn-glycerol
Mass and charge balanced.
Compounds:
- CMP (MNXM1103302; chebi:60377), C9H12N3O8P, charge -2, SMILES NC1=NC(=O)N([C@@H]2O[C@H](COP(=O)([O-])[O-])[C@@H](O)[C@H]2O)C=C1
- H(+) (MNXM1; mnx:PROTON), H, charge 1, SMILES [H+]
- phosphatidyl-N-methylethanolamine (MNXM741386; chebi:15958), C8H14NO8P*2, charge 0, SMILES [*]C(=O)OCC(COP(=O)(O)OCCNC)OC([*])=O
- CDP-N-methylethanolamine (MNXM3941; chebi:57547), C12H21N4O11P2, charge -1, SMILES C[NH2+]CCOP(=O)([O-])OP(=O)([O-])OC[C@H]1O[C@@H](N2C=CC(N)=NC2=O)[C@H](O)[C@@H]1O
- 1,2-Diacyl-sn-glycerol (MNXM738572; seedM:cpd19004), C5H6O5*2, charge 0, SMILES [*]C(=O)OCC(CO)OC([*])=O
EC numbers: 2.7.8.-

The same reaction in each source database:
- ModelSEED rxn32652 (RXN4FS-1; rxn1474_r): CDP-N-methylethanolamine + 1,2-Diacyl-sn-glycerol = CMP + H+ + Phosphatidyl-N-methylethanolamine
